Reaction: H+ + NADPH + O2 + Benzpyrene <-> H2O + NADP+ + Benzo[a]pyrene-9,10-oxide (SABIO-RK)